Delta6-Protoilludene (cpd31126) in ModelSEED biochemistry

formula C15H24, charge 0, mass 204.1878; SMILES CC1=C2CC[C@]2(C)[C@H]2CC(C)(C)C[C@H]2C1; InChIKey FBSBGGJQVUYUDB-ZLDLUXBVSA-N

Synonyms: (4aS,7aS,7bR)-3,6,6,7b-Tetramethyl-2,4,4a,5,6,7,7a,7b-octahydro-1H-cyclobuta[1,2-e]indene; (4aS,7aS,7bR)-3,6,6,7b-tetramethyl-2,4,4a,5,6,7,7a,7b-octahydro-1H-cyclobuta[e]indene; 6-protoilludene; Delta(6)-protoilludene; delta2,4-protoilludene

KEGG C20476; MetaCyc CPD-14796; ChEBI 68655

Formed in:
- Farnesyldiphosphate => PPi + Delta6-Protoilludene (rxn40117, EC 4.2.3.135)
Consumed in:
- Delta6-Protoilludene => 1,4,5-trihydroxy-delta2,3-protoilludene (rxn45785)